NblS sensory histidine kinase

Organism: Synechococcus elongatus PCC 7942
Source: SynelCyc 26.5

Identifier: PWY490-11
Pathway class: Signal transduction pathways
Evidence: experimental
References: PMID 16760311

Summary:
The nblS gene was discovered during a screen for chemically generated mutants unable to properly control expression of the hliA gene in response to high light intensity [PMID 11948163]. The nblS gene product is a membrane-bound, PAS-domain-bearing, sensor histidine kinase of a two-component regulatory system.

The mutant was unable to properly control light intensity-mediated expression of several other photosynthesis-related genes, including all three psbA genes (psbA1, psbA2 and psbA3) and the cpcBA genes (cpcA1, cpcA2, cpcB1 and cpcB2).

Additionally, in response to nutrient deprivation, the nblS mutant was unable to properly control accumulation of the nblA transcript and associated degradation of the light-harvesting phycobilisomes [PMID 11948163].

NblR response regulator and NblS histidine kinase were thought to be a two-component signal transduction pathway that modulates transcription of nblA as well as that of additional genes [PMID 16238617]. However, the NblR response regulator is now thought to be a single component regulatory system [PMID 18391440]. Instead, it is now believed that the RpaB response regulator is the kinase that forms a two component signal transduction system with the NblS histidine kinase [PMID 16760311].

Reactions in order:
1. NblS-Phis + RpaB response regulator => NblS histidine kinase + RpaB-Pasp (RXN490-3621)
   no enzyme is linked to this step in the database
   follows step 2
2. NblS histidine kinase + ATP => NblS-Phis + ADP (RXN490-3620)
   no enzyme is linked to this step in the database

Genes (2): nblS, rpaB
